Pathway figure: Tale of Two Cancers: A Current Concise Overview of Breast and Prostate Cancer
Paper: A Tale of Two Cancers: A Current Concise Overview of Breast and Prostate Cancer. Franklyn De Silva, et al. Cancers (Basel). 2022 Jun;14(12):2954. PMC9220807, F6
Automatic matches of the figure's words to Mus musculus gene names (unchecked): mea, da, Meta, sy

Caption: Resistance to cancer therapies, clonal selection, and cancer cell survival: Cancer treatment can involve either a single therapy or combination of surgery, targeted therapies, radiotherapy, broad spectrum chemotherapeutics, immune-therapeutics, hormonal therapy, personalized therapy, bone marrow transplants, and complementary and alternative medicine. Malignant cells display resistance to treatments through a myriad of genetic and non-genetic mechanisms. The loss of function of tumor-suppressor genes and the gain of function of proto-oncogenes provides a survival advantage to cancer cells. Various selective pressures from scarcity for nutrients, and oxygen, treatment modalities, patient lifestyle factors, and body tissue environments can help certain cancer cells gain features (i.e., clonal selection) that support survival and advance disease progression. The ability to adapt allows cancer cells ability to survive during any stage of the disease progression. Therapeutic resistance may occur at the time of initial therapy (i.e., primary resistance) or post therapy (i.e., acquired resistance). Primary resistance may result from intrinsic and/or adaptive resistance owing to ineffective targeting of the oncogenic drivers and/or rapid rewiring of oncogenic signaling after the initial suppression or may be due to non-therapy related selective pressures. Due to heterogeneity within a tumor mass, tumors can harbor rare subclones with treatment resistance mechanisms even before the initiation of therapy. Alternatively, in acquired drug resistance, after initial treatment response, relapse of the disease might occur through clonal selection. Resistant cells that exist prior to treatment may expand due to treatment mediated selective pressures and eventually evolve further and acquire further mutations. Drug-tolerant persister (DTP) cells that acquire resistance mechanisms (without de novo genetic mutations) during therapy are a major stumbling block in achieving successful treatment. Such residual persistent cells are capable of adapting to their micro-environment where they can stay hidden for extended periods of time and in due course can act as a reservoir for the instigation of genetic resistance. The presence of DTP cells can vary across different types of therapeutic responses and a patient may possess more than one type of DTP cell within a single tumor and/or multiple metastases. At the macroscopic level, a patient may show complete response (tumor size reduced 100%) or partial response (≥30% metastases size reduction) or stable disease (sum of metastases size between −30% and +20%) or progressive disease (increased tumor size ≥ 20%). DTP cells are known to have characteristics such as epigenetic modifications, mitochondrial cellular energy modulation, symbiotic relationships with other malignant cells for survival benefit, modulation of surrounding tissue stromal cells, control of REDOX signaling and reactive oxygen species, influencing ribosomes and protein translation, resistance to cell death mechanisms, trans- differentiation and epithelial to mesenchymal transition capability, ability to modulate immune responses, and the ability to further mutate. Given these characteristics, we can categorize the ways in which persistent cancer cells can evade treatment into four often co-existing and non-mutually exclusive strategies: (a) adaptable cell metabolism, (b) modified cell proliferation, (c) changing cellular plasticity, and (d) modulating the microenvironment. Molecular mechanisms underlying distinct regulated cell death pathways show remarkable interconnectivity. This implies that targeting a single cell death pathway maybe ineffective in eliminating malignant cells and, therefore, activation of multiple cell death mechanisms and/or anti-cell survival mechanisms to target cancer cells may bring about improved anti-cancer responses, increased patient survival, and greater clinical success. Adopted from Refs. [,,,,,,,,,,].
